Lactate and amino acid metabolism in Tregs
Tissue Nutrient Environments and Their Effect on Regulatory T Cell Biology. Julianna Blagih, et al. Front Immunol. 2021;12:637960. PMC8050341, F3

Lactate and amino acid metabolism in Tregs. Lactate and amino acid metabolism in Tregs play important roles in their differentiation and function. Lactate can arise in the tumors and from cancer associated fibroblasts (CAFs) as a consequence of their highly glycolytic nature. The transporters for lactate are SLC5a12 and MCT1. Tregs metabolically adapt to a low glucose/high lactate environment by using lactate to fuel the TCA cycle that supports oxidative phosphorylation in the mitochondria. Intra-tumoral Tregs increase the fatty acid receptor CD36 when extracellular lactate concentrations increase. The import of fatty acids activates the transcription factor PPARβ to maintain mitochondrial fitness. Other transported nutrients are amino acids. ASCT2, a neutral amino acid transporter, is responsible for the intake of amino acids such as alanine, serine, glutamine. Serine uptake and biosynthesis (serine synthesis pathway – SSP) are involved in antioxidant defence in Tregs. The amino acids, alanine and aspartate, can enter central carbon metabolism through transamination by glutamate pyruvate transaminase (GPT) and glutamate oxaloacetate transaminase (GOT), both of which are negative regulators of FoxP3 induction. Both GOT and GPT are inhibited by the transaminase inhibitor, aminooxyacetate (AOA). Another negative regulator is alpha-ketoglutarate (αKG) which can be converted by the error-prone isocitrate dehydrogenase (IDH) to 2-hydroxyglutarate (2-HG). 2-HG inhibits the family of DNA demethylases – ten eleven translocase (TET) 1-3. Another amino acid that can enter the TCA cycle is arginine which is transported by the cationic transporter (CAT1). Arginine helps fuel the urea cycle, where arginase (ARG2) converts arginine to ornithine and later citrulline. The transport of branched chain amino acids (BCAA), and aromatic amino acids, such as isoleucine and tryptophan, use the L-type amino acid transporter (LAT1). BCAA can help fuel the TCA either through acetyl CoA or succinate generation. Tryptophan (TRP) can be converted into kynurenine by the Indoleamine 2,3-dioxygenase (IDO1) in dendritic or tumor cells, which activates the ligand receptor, Aryl hydrocarbon Receptor (AhR). Ligand-bound AhR translocates to the nucleus and upregulates Foxp3 expression.

Candidate Homo sapiens genes, from OCR of the figure and alias matching: SLC5A12, GPT, CD36, GOT1, CIT, GLS, ARG2, AHR, FOXP3
